MNXR158412: Methylsterol Monooxygenase

Reaction: 4'-Formyl-4'-Methyl-5'-Cholesta-8,24-Dien-3'-Ol (MNXM1092230) + O2 (MNXM735438) + NADPH (MNXM738702) = NADP(+) (MNXM5) + 4beta-methylzymosterol-4alpha-carboxylate (MNXM732410) + H2O (WATER)
Not balanced or not checked.

The same reaction in each source database:
- BiGG HMR_1494 (Methylsterol Monooxygenase): H2O H2O + Nicotinamide adenine dinucleotide phosphate + 4 Methylzymosterol intermediate 1 C29H46O3 = H+ + Nicotinamide adenine dinucleotide phosphate - reduced + O2 O2 + 4'-Formyl-4'-Methyl-5'-Cholesta-8,24-Dien-3'-Ol
